SMK_box_riboswitch regulon
Lactobacillus plantarum WCFS1, RegPrecise 3

Biological process: Methionine metabolism
Effector: S-adenosylmethionine
Regulator family: RF01767
Regulog: SMK_box_riboswitch - Lactobacillaceae
Regulator type: RNA regulatory element
Size: 1 genes in 1 operons
Method: comparative genomics reconstruction; positions are relative to the first gene's start codon

Regulated operons:
- metK. Element: ATAGTTATGAGCCGT... at -102 (score 58.5). Genes: metK (lp_1301): S-adenosylmethionine synthetase (EC 2.5.1.6).
